DYNC1I2 (Homo sapiens): relations recorded in Comparative Toxicogenomics Database
Pathway Commons computed the links between genes from records about chemicals. Many just mean that two genes share a chemical or a treatment in the cited papers.

DYNC1I2 has its expression controlled by FGF2 [PMID 37664457]; INS [PMID 28628672].
DYNC1I2 is affected by 3-isobutyl-1-methyl-7H-xanthine [PMID 28628672]; Arsenic [PMID 25304211]; Arsenic Trioxide [PMID 15894607]; CGP 52608 [PMID 28238834]; FR900359 [PMID 37730182]; acrolein [PMID 32699268]; alpha-pinene [PMID 32699268]; aristolochic acid A [PMID 33212167]; benzo[a]pyrene diol epoxide I [PMID 26238291]; bisphenol A [PMID 33376534, 34186270, 37567409]; bisphenol F [PMID 28628672, 34186270]; caffeine [PMID 35688186]; chloropicrin [PMID 28476498]; copper(II) sulfate [PMID 19549813, 29035754]; coumarin [PMID 35688186]; dexamethasone [PMID 28628672]; dicrotophos [PMID 28302478]; doxorubicin [PMID 29803840]; indometacin [PMID 28628672]; ivermectin [PMID 32959892]; methylmercury chloride [PMID 28001369]; nickel atom [PMID 23195993]; ozone [PMID 32699268]; perfluorooctanoic acid [PMID 26879310]; ribonucleotide.
DYNC1I2 is affected by sodium arsenite [PMID 28336213]; temozolomide [PMID 31758290]; testosterone [PMID 33359661]; tetrahydropalmatine [PMID 20109541]; valproic acid [PMID 29154799]; volatile organic compound [PMID 32699268].
DYNC1I2 is in a complex with RORA.